holdfast attachment protein HfaA
KEGG ortholog K13585
Symbol: hfaA

Pathways:
Cell cycle - Caulobacter (map04112)

References:
Skerker JM and Laub MT. Cell-cycle progression and the generation of asymmetry in Caulobacter crescentus. Nat Rev Microbiol 2:325-37 (2004) PMID:15031731 [Caulobacter]
Hardy GG et al. A localized multimeric anchor attaches the Caulobacter holdfast to the cell pole. Mol Microbiol 76:409-27 (2010) doi:10.1111/j.1365-2958.2010.07106.x
